# PRND
Organism: Homo sapiens
Protein name: Prion-like protein doppel

Receptors in cell-cell communication lists:
1. RPSA (Small ribosomal subunit protein uS2): listed by Baccin 2019 (via LIANA), CellTalkDB, Cellinker (via LIANA), ConnectomeDB2025, LIANA consensus, LRdb, NicheNet v1, NicheNet v2, OmniPath ligrecextra, Ramilowski 2015, connectomeDB2020, iTALK; secreted ligand; inferred from the human pair; literature supported; stimulation; PMID 26198319, 32196115, 15246873
2. RPSAP58: listed by NicheNet v2